Curated chemical-gene interactions, Comparative Toxicogenomics Database
Organism: Bos taurus

Interactions in context:
- the compound inhibits the reaction [ABCG2 protein results in increased transport of bisbenzimide ethoxide trihydrochloride] (PMID 24389113)

Effects on cell and tissue processes:
- the compound inhibits the reaction [ABCG2 protein affects positive regulation of transport], in Madin Darby Canine Kidney Cells (PMID 24389113)

Compound: monepantel sulfone (MeSH C553923)
